BEND6 (Homo sapiens): relations recorded in Comparative Toxicogenomics Database
Gene-to-gene relations here were derived automatically, often by joining two papers through a shared chemical. They need not mean that one gene acts on the other.

BEND6 has its expression controlled by NOG [PMID 27188386].
BEND6 is affected by 17beta-estradiol [PMID 20660070]; 4,4'-sulfonyldiphenol [PMID 31601247]; N(alpha)-methyl-L-tryptophan [PMID 31054353]; acrylamide [PMID 32763439]; aflatoxin B1 [PMID 27153756, 30157460]; all-trans-retinoic acid [PMID 33167477]; benzo[a]pyrene [PMID 27901495]; butanal [PMID 26079696]; chloroacetaldehyde [PMID 25596134]; cisplatin [PMID 25596134, 27392435]; cyclosporin A [PMID 25596134, 27989131]; dimethyl sulfoxide [PMID 24834073]; dioxygen [PMID 25596134]; dorsomorphin [PMID 27188386]; entinostat [PMID 27188386]; lead(0) [PMID 28903495]; mercury dibromide [PMID 26272509, 27188386]; methylmercury chloride [PMID 28001369]; p-chloromercuribenzoic acid [PMID 26272509, 27188386]; phenylmercury acetate [PMID 26272509, 27188386]; progesterone [PMID 20660070]; rotenone [PMID 29955902]; silicon dioxide [PMID 25895662]; sodium arsenite [PMID 34032870]; temozolomide [PMID 31758290].
BEND6 is affected by thapsigargin [PMID 22378314]; trichostatin A [PMID 27188386]; tunicamycin [PMID 22378314]; valproic acid [PMID 19101580, 23179753, 25192806, 25979313, 26272509, 27188386 and 2 more]; vorinostat [PMID 27188386].